UDP-N-acetyl-alpha-D-glucosamine:trans,octacis-decaprenyl-phosphate N-acetylglucosaminephosphotransferase
KEGG reaction R12075

## Equation
UDP-N-acetyl-D-glucosamine + Decaprenol phosphate <=> UMP + GlcNAc-pyrophosphoryldecaprenol

## Compounds
  UMP (C00105, C9H13N2O9P)
  Decaprenol phosphate (C02970, C50H83O4P)

## Pathways
  Arabinogalactan biosynthesis - Mycobacterium (map00572)
  Metabolic pathways (map01100)

## Modules
  Galactofuranan biosynthesis, decaprenyl phosphate + UDP-GlcNAc (+ dTDP-Rha/UDP-Galf) => GL-5 (M00888)

## Enzymes
  UDP-N-acetylglucosamine---decaprenyl-phosphate N-acetylglucosaminephosphotransferase (EC 2.7.8.35)

## Orthologs
  UDP-GlcNAc:undecaprenyl-phosphate/decaprenyl-phosphate GlcNAc-1-phosphate transferase (wecA, tagO, K02851): E. coli rfe

## Comment
  Same as: R10137
